Organism: Homo sapiens
Source: HGNC, mainclass

Members (3):
CYP26A1, CYP26B1, CYP26C1

Category: Cytochrome P450 family 26